# tetraspanin-5
KEGG ortholog K17345
Symbol: TSPAN5

[Functional classification]
* KEGG Orthology (KO) > Brite Hierarchies > Protein families: signaling and cellular processes > Exosome
* Exosome > Exosomal proteins > Exosomal proteins of haemopoietic cells  (B-cell, T-cell, DC-cell, reticulocyte, and mast cell)

[Genes in model organisms]
* Homo sapiens (human): TSPAN5
* Mus musculus (house mouse): Tspan5
* Drosophila melanogaster (fruit fly): Tsp26A
* Caenorhabditis elegans (nematode): tsp-12
* Rattus norvegicus (rat): Tspan5
* Danio rerio (zebrafish): tspan5a, tspan5b

[References]
* Todd SC et al. Sequences and expression of six new members of the tetraspanin/TM4SF family. Biochim Biophys Acta 1399:101-4 (1998) PMID:9714763
